Polypeptide chain elongation in Mycobacterium sp. (strain MCS)

Class: Protein biosynthesis

Member: Elongation factor P, gene efp (Mmcs_2358), UniProt Q1B9G8
  Location: Cytoplasm
  Function: Involved in peptide bond synthesis. Stimulates efficient translation and peptide-bond synthesis on native or reconstituted 70S ribosomes in vitro. Probably functions indirectly by altering the affinity of the ribosome for aminoacyl-tRNA, thus increasing their reactivity as acceptors for peptidyl transferase.
  Evidence for the pathway: by sequence model
